Caption: A plethora of ways to regulate and signal through the simple auxin signaling pathway. (A) At high concentrations in the nucleus, A/B, B and C ARFs (purple) outcompete a low concentration of A-ARFs (blue) in binding AuxREs. This replaces the auxin-dependent repression of A-ARF with the auxin-independent repression of B and C ARFs, where these ARFs recruit TPL to AuxREs and repress auxin-inducible genes. (B) ARF dimerization is needed for full activation, acting at least in part by leading to increased affinity of class A ARFs for DNA. However, even without TPL, Aux/IAAs can contribute to repression of class A ARFs by disrupting their dimerization. (C) A rapid, non-transcriptional auxin response can also occur. This takes place outside the nucleus, where AUX1 transports auxin into the cytoplasm, triggering cytoplasmic TIR1 and likely Aux/IAAs to activate CNGC14 through an unknown pathway. This in turn allows calcium (Ca2+) into the cell, rapidly depolarizing it. (D) TMK1 is a plasma membrane-localized, trans-membrane receptor-like kinase. When auxin is present, the kinase domain of TMK1 is cleaved and phosphorylates non-canonical IAAs (ncIAAs) that lack a degron. This phosphorylation then strengthens repression of some auxin-induced genes. (E) ETTIN/ARF3 (ETT, purple) is a B-class ARF that has no PB1 domain but is able to directly bind TPL. Auxin perception disrupts the interaction between ETT and TPL, thereby activating gene expression. (F) BIN2 phosphorylates (P) A class ARFs, preventing Aux/IAAs from binding to them, and strengthening their bond to AuxREs. BIN2 also facilitates Aux/IAA degradation in an auxin-independent manner, de-repressing auxin-inducible genes.
Paper: Expansion and innovation in auxin signaling: where do we grow from here?. Román Ramos Báez, et al. Development. 2021 Mar 1;148(5):dev187120. PMC7970066, F2
Pathway figure: Expansion and innovation in auxin signaling: where do we grow from here?
